BUB1
Organism: Homo sapiens
Modification: phosphorylation
Protein name: Mitotic checkpoint serine/threonine-protein kinase BUB1

Substrates and sites (the sources may list a subunit or partner of the modifying enzyme):
BUB1: Thr148 [PhosphoSite]; Thr173 [PhosphoSite]; Ser176 [PhosphoSite]; Ser198 [PhosphoSite]; Thr213 [PhosphoSite]; Ser419 [PhosphoSite]; Ser454 [PhosphoSite]; Ser510 [PhosphoSite]; Ser511 [PhosphoSite]; Ser525 [PhosphoSite]; Thr552 [PhosphoSite]; Ser563 [PhosphoSite]; Thr589 [PhosphoSite, RLIMS-P; PMID 26399325, 26658523]; Ser618 [PhosphoSite]; Ser667 [PhosphoSite]; Ser679 [PhosphoSite, RLIMS-P; PMID 26399325]; Ser752 [PhosphoSite]; Thr960 [PhosphoSite]; Ser969 [PhosphoSite, REACH, RLIMS-P, SIGNOR, Sparser; PMID 25308863, 26399325, 26658523]
BUB3: Ser19 [PhosphoSite, Sparser; PMID 20057499]
CDC20: Ser41 [HPRD, KEA, PhosphoSite, SIGNOR, phosphoELM; PMID 15525512, 18669648, 19413330]; Ser72 [HPRD, KEA, PhosphoSite, SIGNOR, phosphoELM; PMID 15525512, 18767875]; Ser92 [HPRD, KEA, PhosphoSite, SIGNOR, Sparser; PMID 15525512, 26912231]; Ser153 [HPRD, KEA, PhosphoSite, REACH, RLIMS-P, SIGNOR, Sparser; PMID 15525512, 18995837, 21439394, 26912231]; Thr157 [HPRD, KEA, PhosphoSite, SIGNOR; PMID 15525512]; Ser161 [HPRD, KEA, PhosphoSite, SIGNOR; PMID 15525512]
H2AC17: Thr121 [PhosphoSite, SIGNOR; PMID 19965387]